MNXR177617: RXN-9987.c

Reaction: UDP (MNXM1102128) + H(+) (MNXM1) + N-acetyl-beta-D-mannosamine (MNXM731438) = UDP-N-acetyl-alpha-D-glucosamine (MNXM1104529) + H2O (WATER)
Mass and charge balanced.
EC numbers: 5.1.3.14 (UDP-N-acetylglucosamine 2-epimerase (non-hydrolyzing))

The same reaction in each source database:
- ModelSEED rxn25962 (RXN-9987.c): H2O + UDP-N-acetylglucosamine = UDP + N-acetyl-beta-D-mannosamine
